# trans-2,3-dihydro-3-hydroxyanthranilic acid synthase
EC 3.3.2.15
Class: Hydrolases > Acting on ether bonds > Ether hydrolases
Systematic name: (2S)-2-amino-4-deoxychorismate pyruvate-hydrolase
Also called: isochorismatase (ambiguous); phzD (gene name)

[Reaction]
(2S)-2-amino-4-deoxychorismate + H2O = (5S,6S)-6-amino-5-hydroxycyclohexa-1,3-diene-1-carboxylate + pyruvate

[Reactions in KEGG]
2-Amino-2-deoxyisochorismate + H2O <=> (5S,6S)-6-Amino-5-hydroxycyclohexa-1,3-diene-1-carboxylate + Pyruvate (R11463)

[Substrates]
(2S)-2-amino-4-deoxychorismate; H2O

[Products]
(5S,6S)-6-amino-5-hydroxycyclohexa-1,3-diene-1-carboxylate; pyruvate

[Pathways]
Phenazine biosynthesis (map00405)
Metabolic pathways (map01100)
Biosynthesis of secondary metabolites (map01110)

[Comment]
Isolated from the bacterium Pseudomonas aeruginosa. Involved in phenazine biosynthesis.

[Orthologs]
trans-2,3-dihydro-3-hydroxyanthranilic acid synthase (phzD, K20261)

[History]
EC 3.3.2.15 created 2016

[References]
Mavrodi DV et al. Functional analysis of genes for biosynthesis of pyocyanin and phenazine-1-carboxamide from Pseudomonas aeruginosa PAO1. J Bacteriol 183:6454-65 (2001) PMID:11591691
Parsons JF et al. Structure and mechanism of Pseudomonas aeruginosa PhzD, an isochorismatase from the phenazine biosynthetic pathway. Biochemistry 42:5684-93 (2003) PMID:12741825
